# hsa-miR-4764-3p

Organism: Homo sapiens
Source: miRTarBase
Content: experimentally tested microRNA to target interactions; genes are those of the organism named

Weak evidence from HITS-CLIP, PMID 19536157 (3):
- BDP1 (BDP1 general transcription factor IIIB subunit)
- MRPL19 (mitochondrial ribosomal protein L19)
- TMCO5A (transmembrane and coiled-coil domains 5A)

Weak evidence from HITS-CLIP, PMID 23313552 (3):
- DNAJC3 (DnaJ heat shock protein family (Hsp40) member C3)
- SAMD8 (sterile alpha motif domain containing 8)
- ZFPM1 (zinc finger protein, FOG family member 1)

Weak evidence from HITS-CLIP, PMID 23824327 (15):
ARPC4, CYP20A1, DDO, FAM153B, HOOK1, ITGAL, LRIG1, MIEF1, MPLKIP, PAN2, RSF1, SERBP1, SLC26A9, WNT9B, ZNF274

Weak evidence from PAR-CLIP, PMID 20371350 (2):
ZNF473, BASP1

Weak evidence from PAR-CLIP, PMID 21572407 (2):
MASTL, TM7SF3

Weak evidence from PAR-CLIP, PMID 22012620 (2):
ARHGAP15, ATP6V1B2

Weak evidence from PAR-CLIP, PMID 22291592 (1):
- POLR1F (RNA polymerase I subunit F)

Weak evidence from PAR-CLIP, PMID 23446348 (4):
- CLIC4 (CLIC family member 4)
- MLEC (malectin)
- ZNF805 (zinc finger protein 805)
- MED12L (mediator complex subunit 12L)

Weak evidence from PAR-CLIP, PMID 23592263 (2):
- ARL5C (ARF like GTPase 5C)
- TRIM44 (TRIM family member 44)

Weak evidence from PAR-CLIP, PMID 26701625 (1):
RALY

Weak evidence from PAR-CLIP, PMID 27292025 (2):
ATOX1, PPP1R11
